MNXR146208: Quinateproton symport transport

Reaction: PMF (MNXM01) [side 1] + L-quinate (MNXM736788) [side 1] = PMF (MNXM01) [side 2] + L-quinate (MNXM736788) [side 2]
Mass and charge balanced. Transport between compartments.

The same reaction in each source database:
- BiGG QUINtpp (Quinateproton symport transport): H+ [cytosol] + Quinate [cytosol] = H+ [periplasm] + Quinate [periplasm]
- ModelSEED rxn12571 (Quinate transport via proton symport; Quinate/proton symport transport): H+ [outside] + Quinate [outside] = H+ [inside] + Quinate [inside]
- ModelSEED rxn12810 (Quinate/proton symport transport; QUINtpp; Quinate transport via proton symport): H+ [outside] + Quinate [outside] = H+ [inside] + Quinate [inside]
